Beta-ketoadipate pathway in Cutaneotrichosporon cutaneum (Yeast) (Trichosporon cutaneum)

Class: Aromatic compound metabolism

Sub-pathway: 5-oxo-4,5-dihydro-2-furylacetate from catechol
Step 2 of 3: Muconate cycloisomerase 1, UniProt P46057, EC 5.5.1.1
  (S)-muconolactone = cis,cis-muconate + H(+) [RHEA:30031]
  Function: Catalyzes a syn cycloisomerization.
